SynGO synapse annotation of Kctd12
GO-CAM causal activity model. Organism: Mus musculus.
Rationale: - K+-channel tetramerization domain-containing proteins (KCTDs) are auxiliary GABAB receptor (GBR) subunits. - Experiments were performed at the synaptic connection from medial habenula (MHb) to interpeduncular nucleus (IPN). -Using pre-embedding immunogold labeling, imaged with TEM, KCTD12 showed "particles for KCTD12 were found mostly on the postsynaptic side of asymmetrical synapses and only few synapses exhibited presynaptic KCTD12 labeling along synaptic and extrasynaptic membrane (Figure 3D, Figure 3 - figure supplement 2)" - Figure 2B: immunolabeling of WT and KCTD12 KO mice shows antibody specificity. Experimental description: Wild-type C57BL/6J mice(Jax, Bar Harbor, ME; #000664) purchased from Jackson Laboratory. BTB/POZ domain-containing protein KCTD12. Antibody: rabbit anti-KCTD12 (1 ug/ul, 1 O/N, Bettler lab, Univ. Basel)
Gene products: Kctd12

Annotated activities:
1. activity of Kctd12 [electron microscopy, immunodetection assay: PMID 33913808]
   occurs in: presynaptic membrane [PMID 33913808]